quinpirole
Type: synthetic organic

Targets:
1. 5-HT1A receptor [HTR1A] (agonist, full agonist; pKi 5.8; human; PMID 10431754)
2. 5-HT2A receptor [HTR2A] (agonist, full agonist; pKi 5.0-5.5; human; PMID 12388666, 15322733)
3. 5-HT2B receptor [HTR2B] (agonist, full agonist; pKi 5.0-6.5; human; PMID 12388666, 15322733)
4. 5-HT2C receptor [HTR2C] (agonist, full agonist; pKi 5.0-5.5; human; PMID 12388666, 15322733)
5. D2 receptor [Drd2] (agonist, full agonist; pKi 5.2; rat; PMID 1975644)
6. D2 receptor [DRD2] (agonist, full agonist, family selective; pKi 4.9-7.7; human; PMID 7576010, 1354163, 1975644, 7664822, 1840645, 8967990)
7. D3 receptor [Drd3] (agonist, full agonist; pKi 7.3-7.8; rat; PMID 7576010, 1975644)
8. D3 receptor [DRD3] (agonist, full agonist, family selective; pKi 6.4-8.0; human; PMID 7756621, 7576010, 1354163, 1975644, 7664822, 7473180, 1840645, 8967990)
9. D4 receptor [DRD4] (agonist, full agonist, family selective; pKi 7.5; human; PMID 12388666, 1840645, 8967990)